malonyl-CoA:benzoyl-CoA malonyltransferase (2,4,6-trihydroxybenzophenone-forming)
KEGG reaction R02447

## Equation
3 Malonyl-CoA + Benzoyl-CoA <=> 4 CoA + 2,4,6-Trihydroxybenzophenone + 3 CO2

## Compounds
  CoA (C00010, C21H36N7O16P3S)
  CO2 (C00011, CO2)
  Malonyl-CoA (C00083, C24H38N7O19P3S)
  Benzoyl-CoA (C00512, C28H40N7O17P3S)
  2,4,6-Trihydroxybenzophenone (C06356, C13H10O4)

## Substrate-product pairs
  CoA / Malonyl-CoA (RC00004)
  CoA / Benzoyl-CoA (RC00004)

## Enzymes
  2,4,6-trihydroxybenzophenone synthase (EC 2.3.1.220)

## Cross-references
  RHEA: 35146
